Pathway figure: O-GlcNAcylation: The Underestimated Emerging Regulators of Skeletal Muscle Physiology
Paper: O-GlcNAcylation: The Underestimated Emerging Regulators of Skeletal Muscle Physiology. Yang Liu, et al. Cells. 2022 Jun;11(11):1789. PMC9180116, F4
Candidate Homo sapiens genes, from OCR of the figure and alias matching: NAGK, OGT, GPI, OGA, GNE, GALP, GLE1, PDC, GALE, IRS1, IRS2, CS, RPE, FH, 107966124

Caption: Nutrient availability drives the dynamic cycle of protein O-GlcNAcylation via the hexosamine biosynthesis pathway. The GlcNAc provided by UDP-GlcNAc is necessary and unique for O-GlcNAcylation, and the only source of UDP-GlcNAc is HBP. Changes in nutritional availability, such as carbohydrates, lipids, amino acids, nucleotides and ATP, fluctuate HBP flux. Therefore, UDP-GlcNAc and HBP link carbohydrate metabolism, lipid metabolism, amino acid metabolism and nucleotide metabolism. These physiological characteristics make OGT extremely sensitive to nutrient fluctuations.
